3,3'-diethyloxacarbocyanine
Mus musculus, Comparative Toxicogenomics Database, MeSH C081554

Effects on cell and tissue processes:
- 3,3'-diethyloxacarbocyanine results in increased apoptotic chromosome condensation, in Dopaminergic Neurons, Cell Line (PMID 27510327)
- 3,3'-diethyloxacarbocyanine results in increased positive regulation of cell death, in Dopaminergic Neurons, Cell Line (PMID 27510327)
- Ascorbic Acid inhibits the reaction [3,3'-diethyloxacarbocyanine results in increased positive regulation of cell death], in Dopaminergic Neurons, Cell Line (PMID 27510327)
- Dopamine deficiency inhibits the reaction [3,3'-diethyloxacarbocyanine results in increased positive regulation of cell death], in Dopaminergic Neurons, Cell Line (PMID 27510327)
- 3,3'-diethyloxacarbocyanine results in decreased positive regulation of mitochondrial membrane potential, in Dopaminergic Neurons, Cell Line (PMID 27510327)
- 3,3'-diethyloxacarbocyanine results in increased positive regulation of reactive oxygen species biosynthetic process, in Dopaminergic Neurons, Cell Line (PMID 27510327)
- Ascorbic Acid inhibits the reaction [3,3'-diethyloxacarbocyanine results in increased positive regulation of reactive oxygen species biosynthetic process], in Dopaminergic Neurons, Cell Line (PMID 27510327)
- Dopamine deficiency inhibits the reaction [3,3'-diethyloxacarbocyanine results in increased positive regulation of reactive oxygen species biosynthetic process], in Dopaminergic Neurons, Cell Line (PMID 27510327)
